Sigma-1 Receptors in Depression: Mechanism and Therapeutic Development
Sigma-1 Receptors in Depression: Mechanism and Therapeutic Development. Peng Ren, et al. Front Pharmacol. 2022;13:925879. PMC9243434, F1

Schema of intracellular signaling pathways involved in the antidepressant-like effects of sigma-1 receptors. (A) Sigma-1 receptors are activated and translocated to the plasma membrane to interact with the NMDAR of pyramidal cells, which would result in a rapid intracellular activation of CaMKII that would eventually activate (phosphorylate) intermediates in the ERK1/2 and mTOR pathways, thus inducing a rapid synthesis of PSD95, BDNF etc; (B) Sigma-1 receptors are activated and then disassociate from Bip thus stabilizing IP3R, maintaining the Ca2+ flow from the ER to mitochondria and ATP production; (C) Sigma-1 receptor activates and thus binds and modulates the ER stress response via ER stress sensors IRE1 and facilitates BDNF expression via the IRE1-XBP1 signaling pathway. (D) Sigma-1 receptors may also modulate 5HT1A function through sigma-1 receptor-5HT1A interaction.

Automatic matches of the figure's words to Homo sapiens gene names (unchecked): MTOR, XBP1, BDNF
